Deoxypodophyllotoxin <=> Podophyllotoxin
KEGG reaction R12127

Equation
Deoxypodophyllotoxin <=> Podophyllotoxin

Compounds
  Deoxypodophyllotoxin (C10556, C22H22O7)
  Podophyllotoxin (C10874, C22H22O8)

Substrate-product pairs
  Deoxypodophyllotoxin / Podophyllotoxin (RC01552)

Pathways
  Biosynthesis of various plant secondary metabolites (map00999)
  Metabolic pathways (map01100)
  Biosynthesis of secondary metabolites (map01110)

Modules
  Podophyllotoxin biosynthesis, coniferyl alcohol => podophyllotoxin (M00902)

Comment
  enzyme not yet characterized
  incomplete reaction
